pirimiphos methyl
Salmo salar, Comparative Toxicogenomics Database, MeSH C014153

Pirimiphos methyl results in decreased expression of mRNA:
- ABCF2, ADNP, AFG3L2, AKT1, AMFR, AP2M1, ARRDC3, ATP5PF, B3GALT6, BAG6, BBOX1, BCAS2, C4A, CLPTM1, CMBL, COPB1, COPS2, COPS4, COX7A2L, CPA1, CTDSPL2, CTRB1, CYB5B, CYB5R3, CYP3A, DCUN1D5, DEDD2, DNAJB9, DPY19L4, DYNC1LI2, EDEM1, EEF2KMT, ELOVL5, ETF1, FADS2, FAM171A1, FBXL5, FGF23, FGG, FOXP1, GIMAP8, GOT2, GPX3, GSTA1, HARBI1, HMGCS1, HSPA5, HSPA8, INSIG1, IVL, IVNS1ABP, KLC4, KNG1, LAMTOR4, LGALS9, LINC01918, MACO1, MAP7D1, MRPL19, MXD4, NOSIP, NSDHL, PHF12, PIP4K2B, PLD3, PLS3, POLR3D, PPAP2A, RAD23B, RB1CC1, RNF10, RNF169, RNF220, RPL9, SEC24D, SLC22A15, SLC25A1, SLC35A4, SLC39A8, SNX2, SUZ12, TIFA, TIPRL, TJP3, TMEM120A, TRAC, TRAF2, TSC22D1, UBAP2L, USP12, USP38, USP9X, VPS51, YIPF3, ZFP2, ZNF180, ZNF214, ZNF239, ZNF431, ZNF436, ZNF484, ZNF664, ZNF883 (PMID 27845199)
- ESR1 (PMID 32373476)

Pirimiphos methyl results in increased expression of mRNA:
- ACIN1, ACOD1, ADAMTSL4, ALLC, AQP8, ARFGAP3, ATP5PO, BAZ1A, BCAP31, BTN2A1, C5, CLDN1, CLDN7, COL18A1, CSNK2A1, DIAPH1, DYNLRB2, ESR1, FABP3, FLI1, GCGR, GMCL1, GNL3L, GNMT, HEBP2, HGF, HMGB2, HNF4A, ITIH3, KDR, LARP1, LMTK2, LRP1, LRRC8D, MACF1, MCOLN2, MTA1, MUC4, MYCT1, MYL6, OAZ2, OIT3, OXCT1, P4HB, PHYHD1, PLPP3, SDR16C5, SEC23A, SHMT1, SHMT2, SLC16A12, STAM2, STAT5B, STK38, SYNCRIP, TMPRSS6, TTBK2, TXNL1, UQCRQ, USO1, ZAN (PMID 27845199)
- CYP1A (PMID 32373476)

Effects on cell and tissue processes:
- pirimiphos methyl results in increased cell death, in Hepatocytes, Cells, Cultured (PMID 27845199)
- pirimiphos methyl results in decreased cell population proliferation, in Hepatocytes, Cells, Cultured (PMID 27845199)
- pirimiphos methyl results in decreased choline biosynthetic process, in Hepatocytes, Cells, Cultured (PMID 27845199)
- pirimiphos methyl results in decreased cysteine biosynthetic process, in Hepatocytes, Cells, Cultured (PMID 27845199)
- [chlorpyrifos-methyl co-treated with pirimiphos methyl co-treated with nonylphenol] affects diacylglycerol metabolic process, in Hepatocytes, Cells, Cultured (PMID 32373476)
- [[chlorpyrifos-methyl co-treated with pirimiphos methyl co-treated with nonylphenol] affects diacylglycerol metabolic process] which results in decreased abundance of Diglycerides, in Hepatocytes, Cells, Cultured (PMID 32373476)
- [chlorpyrifos-methyl co-treated with pirimiphos methyl co-treated with nonylphenol] affects fatty acid metabolic process, in Hepatocytes, Cells, Cultured (PMID 32373476)
- [[chlorpyrifos-methyl co-treated with pirimiphos methyl co-treated with nonylphenol] affects fatty acid metabolic process] which affects the abundance of Fatty Acids, Nonesterified, in Hepatocytes, Cells, Cultured (PMID 32373476)
- pirimiphos methyl results in decreased glutathione biosynthetic process, in Hepatocytes, Cells, Cultured (PMID 27845199)
- pirimiphos methyl results in decreased glycerol-3-phosphate biosynthetic process, in Hepatocytes, Cells, Cultured (PMID 27845199)
- pirimiphos methyl affects kynurenic acid metabolic process, in Hepatocytes, Cells, Cultured (PMID 27845199)
- pirimiphos methyl affects kynurenine metabolic process, in Hepatocytes, Cells, Cultured (PMID 27845199)
- pirimiphos methyl results in decreased lipid biosynthetic process, in Hepatocytes, Cells, Cultured (PMID 27845199)
- [chlorpyrifos-methyl co-treated with pirimiphos methyl co-treated with nonylphenol] affects phosphatidylcholine metabolic process, in Hepatocytes, Cells, Cultured (PMID 32373476)
- [[chlorpyrifos-methyl co-treated with pirimiphos methyl co-treated with nonylphenol] affects phosphatidylcholine metabolic process] which results in decreased abundance of Phosphatidylcholines, in Hepatocytes, Cells, Cultured (PMID 32373476)
- [[chlorpyrifos-methyl co-treated with pirimiphos methyl co-treated with nonylphenol] affects phosphatidylcholine metabolic process] which results in increased abundance of Lysophosphatidylcholines, in Hepatocytes, Cells, Cultured (PMID 32373476)
- pirimiphos methyl affects phosphatidylcholine metabolic process, in Hepatocytes, Cells, Cultured (PMID 32373476)
- [pirimiphos methyl affects phosphatidylcholine metabolic process] which results in decreased abundance of Phosphatidylcholines, in Hepatocytes, Cells, Cultured (PMID 32373476)
- [chlorpyrifos-methyl co-treated with pirimiphos methyl co-treated with nonylphenol] affects phosphatidylethanolamine metabolic process, in Hepatocytes, Cells, Cultured (PMID 32373476)
- [[chlorpyrifos-methyl co-treated with pirimiphos methyl co-treated with nonylphenol] affects phosphatidylethanolamine metabolic process] which results in decreased abundance of phosphatidylethanolamine, in Hepatocytes, Cells, Cultured (PMID 32373476)
- pirimiphos methyl affects phosphatidylethanolamine metabolic process, in Hepatocytes, Cells, Cultured (PMID 32373476)
- [pirimiphos methyl affects phosphatidylethanolamine metabolic process] which results in decreased abundance of phosphatidylethanolamine, in Hepatocytes, Cells, Cultured (PMID 32373476)
- pirimiphos methyl results in decreased thiamine diphosphate biosynthetic process, in Hepatocytes, Cells, Cultured (PMID 27845199)
- [chlorpyrifos-methyl co-treated with pirimiphos methyl co-treated with nonylphenol] affects triglyceride metabolic process, in Hepatocytes, Cells, Cultured (PMID 32373476)
- [[chlorpyrifos-methyl co-treated with pirimiphos methyl co-treated with nonylphenol] affects triglyceride metabolic process] which results in decreased abundance of Triglycerides, in Hepatocytes, Cells, Cultured (PMID 32373476)
- pirimiphos methyl affects triglyceride metabolic process, in Hepatocytes, Cells, Cultured (PMID 32373476)
- [pirimiphos methyl affects triglyceride metabolic process] which affects the abundance of Triglycerides, in Hepatocytes, Cells, Cultured (PMID 32373476)
- pirimiphos methyl results in increased vitamin E biosynthetic process, in Hepatocytes, Cells, Cultured (PMID 27845199)
